NFKB-dependent apoptotic pathways in acute kidney injury (AKI)
Stress-Dependent NF-κB Signaling in Acute Kidney Injury: Linking Inflammation, Autophagy, and Apoptosis. Dev Kumar, et al. Int J Mol Sci. 2026 Jun;27(11). PMC13256815, F2

NF-κB-dependent apoptotic pathways in acute kidney injury (AKI). NF-κB contributes to apoptotic cell death through both intrinsic (mitochondrial) and extrinsic (death receptor-mediated) pathways during AKI. In the intrinsic pathway, mitochondrial dysfunction leads to the activation of pro-apoptotic proteins such as Bax/Bak, the release of cytochrome c, and the subsequent activation of caspase-9 and executioner caspases. In the extrinsic pathway, activation of death receptors and adaptor proteins promotes caspase-8 and caspase-10 activation. These pathways converge on caspase-3 and caspase-7, leading to tubular epithelial cell death and the progression of kidney injury

Automatic matches of the figure's words to Homo sapiens gene names (unchecked): NFKB1, RELA, SYT1, GORASP1, WNK1, CD40, ARHGEF7, ASCC1, H3P40, TRAF3, BAK1, BAX, FKBP4, GTF2H4, NFKB2, PMPCB, PSIP1, H3P42, AIFM1, CASP1, CASP2, CASP4, CASP5, CASP6, CASP8, CASP9, CASP10, CASP12, CASP14, CASP3, CASP7, FASLG, TNFSF10
